EC 1.3.5.2: dihydroorotate dehydrogenase (quinone) (BRENDA) (part 4 of 9)
Reaction: (S)-dihydroorotate + a quinone = Orotate + a quinol

Inhibitors (-) (continued):
- atovaquone; Plasmodium falciparum, Toxoplasma gondii, Homo sapiens, Schistosoma mansoni [Krungkrai 1995, Hegewald 2013, Nonato 2019]
- atovaquone (0.5 mM, 127% of initial activity); Phytophthora infestans [Garavito 2019]
- atovaquone (0.5 mM, 75% of initial activity); Solanum tuberosum [Garavito 2019]
- atovaquone (50% inhibition at 0.000698 mM, wild-type enzyme, 0.000904 mM, DELTA1-29 mutant); Rattus norvegicus [Hansen 2004]
- atovaquone (6.3fold selectivity for Schistosoma mansoni over human enzyme); Homo sapiens, Schistosoma mansoni [Calil 2019]
- atovaquone (competitive to quinone); Homo sapiens, Rattus norvegicus [Knecht 2000]
- Barbituric acid; Bos taurus [Hines 1989]
- Barbituric acid (competitive to dihydroorotate, dead-end inhibitor); Enterococcus faecalis [Marcinkeviciene 2000]
- benzoquinones (ubiquinone-0 and decylubiquinone); Plasmodium falciparum [Krungkrai 1995]
- biphenyl-4-yl-(5-methyl-[1,2,4]triazolo[1,5-a]pyrimidin-7-yl)-amine; Plasmodium falciparum [Gujjar 2009]
- brequinar; Rattus norvegicus, Homo sapiens, Schistosoma mansoni [Hey-Mogensen 2014, Zhu 2015, Nonato 2019, Petrovic 2020, Madak 2018]
- brequinar (0.5 mM, 49% of initial activity); Solanum tuberosum [Garavito 2019]
- brequinar (0.5 mM, 98% of initial activity); Phytophthora infestans [Garavito 2019]
- brequinar (50% inhibition at 0.000367 mM, wild-type enzyme, 0.000127 mM, DELTA1-29 mutant); Rattus norvegicus [Hansen 2004]
- brequinar (50% inhibition at 0.567 mM, wild-type, 0.528 mM, DELTA2-21 mutant, 0.615 mM, DELTA22-37 mutant, 0.662 mM, DELTA2-37 mutant); Drosophila melanogaster [Loffler 2002]
- brequinar (540fold selectivity for human over Schistosoma mansoni enzyme); Homo sapiens, Schistosoma mansoni [Calil 2019]
- brequinar (poor inhibitor); Plasmodium falciparum [Stocks 2014]
- brequinar (sensitive to brequinar at a 0.01 mM concentration); Homo sapiens [Zameitat 2007]
- brequinar sodium; Homo sapiens, Rattus norvegicus [Liu 2000, Bader 1998]
- brequinar sodium (1 mM reduces the activity by more than 50% of the full-length enzyme); Candida albicans [Zameitat 2006]
- brequinar sodium (50% inhibition at 6-127 nM); Homo sapiens, Mus musculus, Rattus norvegicus [Ullrich 2001]
- brequinar sodium (competitive versus ubiquinone, uncompetitive versus dihydroorotate, study of kinetics); Homo sapiens [McLean 2001]
- brequinar sodium (complete activity termination in all tissues at 0.01 mM); Bos taurus, Cavia porcellus, Homo sapiens, Mus musculus, Rattus norvegicus, Sus scrofa [Loeffler 1996]
- brequinar sodium (inbibits by interference with the transfer of electrons from flavin to quinone); Homo sapiens [Bader 1998]
- brequinar sodium (more active than A77 1726 and HR325); Homo sapiens [Bruneau 1998]
- brequinar sodium (potent, noncompetitive inhibitor); Homo sapiens [Copeland 1995]
- brequinar sodium (tight binding, most potent inhibitor, mutant H26A is insensitive, wild-type and other mutants are inhibited by 50% at concentrations between 6 and 10 nM); Homo sapiens [Davis 1997]
- chloronaphthoquinone; Plasmodium falciparum [Krungkrai 1995]
- cis-5-methyldihydroorotate; Bos taurus [Hines 1986]
- decylubiquinone; Toxoplasma gondii [Hegewald 2013]
- deoxycholate; Escherichia coli [Karibian 1978]
- dichloroallyl lawsone (0.5 mM, 30% of initial activity); Phytophthora infestans [Garavito 2019]
- dichloroallyl lawsone (0.5 mM, 39% of initial activity); Solanum tuberosum [Garavito 2019]
- dichloroallyl lawsone (50% inhibition at 0.00051 mM, wild-type, 0.00031 mM, DELTA2-21 mutant, 0.00020 mM, DELTA22-37 mutant, 0.00021 mM, DELTA2-37 mutant); Drosophila melanogaster [Loffler 2002]
- dichloroallyl-lawsone (competitive to quinone); Homo sapiens, Rattus norvegicus [Knecht 2000]
- diethyl [(1H-benzimidazol-5-ylamino)methylidene]propanedioate; Plasmodium falciparum [Heikkilä 2007]
- diethyl [(1H-indazol-5-ylamino)methylidene]propanedioate; Plasmodium falciparum [Heikkilä 2007]
- diethyl [(5a,9a-dihydrodibenzo[b,d]thiophen-2-ylamino)methylidene]propanedioate; Plasmodium falciparum [Heikkilä 2007]
- diethyl [(biphenyl-3-ylamino)methylidene]propanedioate; Plasmodium falciparum [Heikkilä 2007]
- diethyl [(biphenyl-4-ylamino)methylidene]propanedioate; Plasmodium falciparum [Heikkilä 2007]
- diethyl [(dibenzo[b,d]thiophen-2-ylamino)methylidene]propanedioate; Homo sapiens, Plasmodium falciparum [Phillips 2010]
- diethyl {[(2-methylphenyl)amino]methylidene}propanedioate; Plasmodium falciparum [Heikkilä 2007]
- diethyl {[(4-methylphenyl)amino]methylidene}propanedioate; Plasmodium falciparum [Heikkilä 2007]
- diethyldicarbonate (histidine-selective covalent modifier); Homo sapiens [Davis 1997]
- diethyldicarbonate (histidine-selective covalent modifier; histidine-selective modifying agent, dose-dependent); Homo sapiens [Copeland 1995]
- Dodecyl sulfate; Escherichia coli [Karibian 1978]
- ethyl (2Z)-3-(biphenyl-3-ylamino)-2-cyanoprop-2-enoate; Plasmodium falciparum [Heikkilä 2007]
- ethyl (2Z)-3-(biphenyl-4-ylamino)-2-cyanoprop-2-enoate; Plasmodium falciparum [Heikkilä 2007]
- ethyl 2-((2,3-dihydro-1h-inden-5-yl)amino)-4-phenylthiazole-5-carboxylate; Homo sapiens [Zhu 2015]
- ethyl 2-((3'-methoxy-[1,1'-biphenyl]-4-yl)amino)-4-phenylthiazole-5-carboxylate; Homo sapiens [Zhu 2015]
- ethyl 2-((3,4-dichlorophenyl)amino)-4-phenylthiazole-5-carboxylate; Homo sapiens [Zhu 2015]
- ethyl 2-((3,4-dimethylphenyl)amino)-4-methylthiazole-5-carboxylate; Homo sapiens [Zhu 2015]
- ethyl 2-((3,4-dimethylphenyl)amino)-4-phenylthiazole-5-carboxylate; Homo sapiens [Zhu 2015]
- ethyl 2-((3,5-dichlorophenyl)amino)-4-phenylthiazole-5-carboxylate; Homo sapiens [Zhu 2015]
- ethyl 2-((3,5-difluoro-3'-methoxy-[1,1'-biphenyl]-4-yl)-amino)-4-phenylthiazole-5-carboxylate; Homo sapiens [Zhu 2015]
- ethyl 2-((3-chloro-4-((2-chloro-6-fluorobenzyl)oxy)phenyl)-amino)-4-phenylthiazole-5-carboxylate; Homo sapiens [Zhu 2015]
- ethyl 2-((3-chloro-4-methylphenyl)amino)-4-cyclopropylthiazole-5-carboxylate; Homo sapiens [Zhu 2015]
- ethyl 2-((3-chloro-4-methylphenyl)amino)-4-methylthiazole-5-carboxylate; Homo sapiens [Zhu 2015]
- ethyl 2-((3-chloro-4-methylphenyl)amino)-4-phenylthiazole-5-carboxylate; Homo sapiens [Zhu 2015]
- ethyl 2-((3-chloro-4-phenoxyphenyl)amino)-4-phenylthiazole-5-carboxylate; Homo sapiens [Zhu 2015]
- ethyl 2-((3-fluoro-3'-methoxy-[1,1'-biphenyl]-4-yl)amino)-4-phenylthiazole-5-carboxylate; Homo sapiens [Zhu 2015]
- ethyl 2-((3-fluoro-4-methylphenyl)amino)-4-methylthiazole-5-carboxylate; Homo sapiens [Zhu 2015]
- ethyl 2-((3-fluoro-4-methylphenyl)amino)-4-phenylthiazole-5-carboxylate; Homo sapiens [Zhu 2015]
- ethyl 2-((3-fluoro-[1,1'-biphenyl]-4-yl)amino)-4-phenylthiazole-5-carboxylate; Homo sapiens [Zhu 2015]
- ethyl 2-((4-(benzyloxy)-3-chlorophenyl)amino)-4-phenylthiazole-5-carboxylate; Homo sapiens [Zhu 2015]
- ethyl 2-((4-(tert-butyl)phenyl)amino)-4-phenylthiazole-5-carboxylate; Homo sapiens [Zhu 2015]
- ethyl 2-((4-bromo-2-methylphenyl)amino)-4-phenylthiazole-5-carboxylate; Homo sapiens [Zhu 2015]
- ethyl 2-((4-bromo-3-(trifluoromethyl)phenyl)amino)-4-phenylthiazole-5-carboxylate; Homo sapiens [Zhu 2015]
- ethyl 2-((4-bromophenyl)amino)-4-methylthiazole-5-carboxylate; Homo sapiens [Zhu 2015]
- ethyl 2-((4-chloro-3-(trifluoromethyl)phenyl)amino)-4-(cyclopropanecarboxamido)thiazole-5-carboxylate; Homo sapiens [Zhu 2015]
- ethyl 2-((4-chloro-3-(trifluoromethyl)phenyl)amino)-4-phenylthiazole-5-carboxylate; Homo sapiens [Zhu 2015]
- ethyl 2-((4-chlorophenyl)amino)-4-phenylthiazole-5-carboxylate; Homo sapiens [Zhu 2015]
- ethyl 2-((4-methoxyphenyl)amino)-4-phenylthiazole-5-carboxylate; Homo sapiens [Zhu 2015]
- ethyl 2-([1,1'-biphenyl]-4-ylamino)-4-phenylthiazole-5-carboxylate; Homo sapiens [Zhu 2015]
- ethyl 2-(anthracen-2-ylamino)-4-phenylthiazole-5-carboxylate; Homo sapiens [Zhu 2015]
- ethyl 2-(benzo[d][1,3]dioxol-5-ylamino)-4-phenylthiazole-5-carboxylate; Homo sapiens [Zhu 2015]
- ethyl 2-(naphthalen-2-ylamino)-4-phenylthiazole-5-carboxylate; Homo sapiens [Zhu 2015]
- ethyl 4-(4-ethoxybenzyl)-3,5-dimethyl-1H-pyrrole-2-carboxylate; Plasmodium berghei, Plasmodium falciparum, Plasmodium vivax, Homo sapiens [Patel 2008, Phillips 2010]
- ethyl 4-(cyclopropanecarboxamido)-2-((3,4-dimethylphenyl)amino)thiazole-5-carboxylate; Homo sapiens [Zhu 2015]
- ethyl 4-(tert-butyl)-2-((3,4-dimethylphenyl)amino)thiazole-5-carboxylate; Homo sapiens [Zhu 2015]
- ethyl 4-(tert-butyl)-2-((3-chloro-4-methylphenyl)amino)-thiazole-5-carboxylate; Homo sapiens [Zhu 2015]
- ethyl 4-(tert-butyl)-2-((3-fluoro-4-methylphenyl)amino)-thiazole-5-carboxylate; Homo sapiens [Zhu 2015]
- ethyl 4-amino-2-((3,4-dimethylphenyl)amino)thiazole-5-carboxylate; Homo sapiens [Zhu 2015]
- ethyl 4-amino-2-((4-chloro-3-(trifluoromethyl)phenyl)-amino)thiazole-5-carboxylate; Homo sapiens [Zhu 2015]
- ethyl 4-benzamido-2-((3,4-dimethylphenyl)amino)thiazole-5-carboxylate; Homo sapiens [Zhu 2015]
- ethyl 4-benzamido-2-((4-chloro-3-(trifluoromethyl)phenyl)-amino)thiazole-5-carboxylate; Homo sapiens [Zhu 2015]
- ethyl 4-cyclopropyl-2-((3,4-dimethylphenyl)amino)thiazole-5-carboxylate; Homo sapiens [Zhu 2015]
- ethyl 4-cyclopropyl-2-((4-fluoro-3-methylphenyl)amino)-thiazole-5-carboxylate; Homo sapiens [Zhu 2015]
- ethyl 4-methyl-2-(naphthalen-2-ylamino)thiazole-5-carboxylate; Homo sapiens [Zhu 2015]
- ethyl 4-phenyl-2-((4-(trifluoromethyl)phenyl)amino)-thiazole-5-carboxylate; Homo sapiens [Zhu 2015]
- ethyl 4-phenyl-2-((5,6,7,8-tetrahydronaphthalen-2-yl)-amino)thiazole-5-carboxylate; Homo sapiens [Zhu 2015]
- ethyl 4-phenyl-2-(phenylamino)thiazole-5-carboxylate; Homo sapiens [Zhu 2015]
- fatty acids; Escherichia coli [Karibian 1978]
- fatty acids (noncompetitive with respect to ubiquinone); Neurospora crassa [Miller 1978]
- Genz-667348; Plasmodium berghei, Plasmodium falciparum, Plasmodium vivax [Booker 2010]
- Genz-668857; Plasmodium berghei, Plasmodium falciparum, Plasmodium vivax [Booker 2010]
- Genz-669178; Plasmodium berghei, Plasmodium falciparum, Plasmodium vivax [Booker 2010]
- H2O2 (byproduct, tends to inactivate enzyme); Enterococcus faecalis [Marcinkeviciene 2000]
- HR325 (structural analogue of A77 1726); Homo sapiens [Bruneau 1998]
- isolapachol (8.3fold selectivity for Schistosoma mansoni over human enzyme); Homo sapiens, Schistosoma mansoni [Calil 2019]
- Lapachol; Plasmodium falciparum, Homo sapiens, Rattus norvegicus [Krungkrai 1995, Knecht 2000]
- Lapachol (5.3fold selectivity for Schistosoma mansoni over human enzyme); Homo sapiens, Schistosoma mansoni [Calil 2019]
- Lawsone; Plasmodium falciparum, Homo sapiens, Rattus norvegicus, Schistosoma mansoni [Krungkrai 1995, Knecht 2000, Calil 2019]
- leflunomide; Homo sapiens, Rattus norvegicus [Liu 2000, Davis 1997, Bruneau 1998, Bader 1998, Hey-Mogensen 2014, Zhu 2015, Petrovic 2020, Madak 2018]
- leflunomide (poor inhibitor); Plasmodium falciparum [Stocks 2014]
- menadione; Plasmodium falciparum [Krungkrai 1995]
- methyl 2-(4-(4-(trifluoromethyl)pyridin-3-yl)phenyl)quinoline-4-carboxylate; Homo sapiens [Madak 2018]
- methyl 2-(4-(piperidin-1-yl)phenyl)quinoline-4-carboxylate; Homo sapiens [Madak 2018]
- methyl 2-(4-(pyridin-3-yl)phenyl)quinoline-4-carboxylate; Homo sapiens [Madak 2018]
- methyl 2-(4-cyclohexylphenyl)quinoline-4-carboxylate; Homo sapiens [Madak 2018]
- methyl 2-([1,1'-biphenyl]-4-yl)quinoline-4-carboxylate; Homo sapiens [Madak 2018]
- methyl 3-(3,4-dihydro-2H-pyrimido[1,2-b][1,2]benzothiazol-9-yl)benzoate (IC50 value for human enzyme above 0.0045 mM); Plasmodium falciparum [Hartuti 2021]
- methyl 4-(3,4-dihydro-2H-pyrimido[1,2-b][1,2]benzothiazol-9-yl)benzoate (IC50 value for human enzyme above 0.0045 mM); Plasmodium falciparum [Hartuti 2021]
- methyl 4-(6-imino-3,4-dihydro-2H,6H-pyrimido[1,2-c][1,3]benzothiazin-9-yl)benzoate (IC50 value for human enzyme above 0.0045 mM); Plasmodium falciparum [Hartuti 2021]
- MNA 279 (malononitrilamide, 50% inhibition at 22-715 nM); Homo sapiens, Mus musculus, Rattus norvegicus [Ullrich 2001]
- MNA 715 (malononitrilamide, 50% inhibition at 41-109 nM); Homo sapiens, Mus musculus, Rattus norvegicus [Ullrich 2001]
- N-(2,3-difluorophenyl)-5-methyl[1,2,4]triazolo[1,5-a]pyrimidin-7-amine; Plasmodium falciparum [Ojha 2010]
- N-(2,4-dichlorophenyl)-2-naphthamide (50% inhibition at 0.00005 mM, wild type, 0.00008 mM, mutant R265A, above 0.05, mutant H185A); Plasmodium falciparum [Baldwin 2005]
- N-(2,4-dichlorophenyl)naphthalene-2-carboxamide; Homo sapiens, Plasmodium falciparum [Phillips 2010]
- N-(2-chlorophenyl)-5-methyl[1,2,4]triazolo[1,5-a]pyrimidin-7-amine; Homo sapiens, Plasmodium falciparum [Phillips 2010]
- N-(2-fluoro-4-methylphenyl)-5-methyl[1,2,4]triazolo[1,5-a]pyrimidin-7-amine; Plasmodium falciparum [Ojha 2010]
- N-(2-fluorophenyl)-2-naphthamide (50% inhibition at 0.00047 mM, wild type, 0.00030 mM, mutant R265A, 0.21, mutant H185A); Plasmodium falciparum [Baldwin 2005]
- N-(2-fluorophenyl)-5-methyl[1,2,4]triazolo[1,5-a]pyrimidin-7-amine; Homo sapiens, Plasmodium falciparum [Phillips 2010]
- N-(3,4-dichlorophenyl)-2-methyl-3-nitrobenzamide (50% inhibition at 0.00008 mM, wild type, 0.0028 mM, mutant R265A, 0.06, mutant H185A); Plasmodium falciparum [Baldwin 2005]
- N-(3,4-difluorophenyl)-2-methyl-3-nitrobenzamide (50% inhibition at 0.00026 mM, wild type, 0.00082 mM, mutant R265A, 0.25, mutant H185A); Plasmodium falciparum [Baldwin 2005]
- N-(3,4-difluorophenyl)-5-methyl[1,2,4]triazolo[1,5-a]pyrimidin-7-amine; Plasmodium falciparum [Ojha 2010]
- N-(3,4-dimethylphenyl)-5-methyl[1,2,4]triazolo[1,5-a]pyrimidin-7-amine; Plasmodium falciparum [Ojha 2010]
- N-(3,5-dichloro-phenyl)-2-methyl-3-nitro-benzamide; Plasmodium falciparum [Malmquist 2008]
- N-(3,5-dichlorophenyl)-2-methyl-3-nitrobenzamide; Homo sapiens, Plasmodium falciparum [Phillips 2010]
- N-(3,5-dichlorophenyl)-2-methyl-3-nitrobenzamide (50% inhibition at 0.00002 mM, wild type, 0.0004 mM, mutant R265A, 0.13, mutant H185A); Plasmodium falciparum [Baldwin 2005]
- N-(3,5-difluorophenyl)-5-methyl[1,2,4]triazolo[1,5-a]pyrimidin-7-amine; Plasmodium falciparum [Ojha 2010]
- N-(3-bromophenyl)-2-methyl-3-nitrobenzamide (50% inhibition at 0.00006 mM, wild type, 0.0012 mM, mutant R265A, 0.140, mutant H185A); Plasmodium falciparum [Baldwin 2005]
- N-(3-chloro-2'-methoxybiphenyl-4-yl)-2-cyano-3-hydroxybut-2-enamide; Toxoplasma gondii [Hortua Triana 2012]
- N-(3-chloro-2-methoxybiphenyl-4-yl)-2-cyano-3-hydroxybut-2-enamide (i.e. MD 209, 0.5 mM, 0% of initial activity); Solanum tuberosum [Garavito 2019]
- N-(3-chloro-2-methoxybiphenyl-4-yl)-2-cyano-3-hydroxybut-2-enamide (i.e. MD 209, 0.5 mM, 2% of initial activity); Phytophthora infestans [Garavito 2019]
- N-(3-chloro-4-fluorophenyl)-2-methyl-3-nitrobenzamide (50% inhibition at 0.0001 mM, wild type, 0.0005 mM, mutant R265A, 0.13, mutant H185A); Plasmodium falciparum [Baldwin 2005]
- N-(3-chlorobiphenyl-4-yl)-2-cyano-3-hydroxybut-2-enamide (i.e. MD 241, 0.5 mM, 1% of initial activity); Phytophthora infestans [Garavito 2019]
- N-(3-chlorobiphenyl-4-yl)-2-cyano-3-hydroxybut-2-enamide (i.e. MD 241, 0.5 mM, 87% of initial activity); Solanum tuberosum [Garavito 2019]
- N-(3-chlorophenyl)-5-methyl[1,2,4]triazolo[1,5-a]pyrimidin-7-amine; Plasmodium falciparum, Homo sapiens [Ojha 2010, Phillips 2010]
- N-(3-fluoro-4-methylphenyl)-5-methyl[1,2,4]triazolo[1,5-a]pyrimidin-7-amine; Plasmodium falciparum [Ojha 2010]
- N-(3-fluorophenyl)-5-methyl[1,2,4]triazolo[1,5-a]pyrimidin-7-amine; Plasmodium falciparum, Homo sapiens [Ojha 2010, Phillips 2010]
- N-(4-benzylphenyl)-5-methyl[1,2,4]triazolo[1,5-a]pyrimidin-7-amine; Plasmodium falciparum [Ojha 2010]
- N-(4-bromo-2-methylphenyl)-2-naphthamide (50% inhibition at 0.00005 mM, wild type, 0.00005 mM, mutant R265A, 0.57, mutant H185A); Plasmodium falciparum [Baldwin 2005]
- N-(4-bromophenyl)-5-methyl[1,2,4]triazolo[1,5-a]pyrimidin-7-amine; Plasmodium falciparum, Homo sapiens [Ojha 2010, Phillips 2010]
- N-(4-chlorophenyl)-5-methyl[1,2,4]triazolo[1,5-a]pyrimidin-7-amine; Plasmodium falciparum [Ojha 2010]
- N-(4-fluoro-3-methylphenyl)-5-methyl[1,2,4]triazolo[1,5-a]pyrimidin-7-amine; Plasmodium falciparum [Ojha 2010]
- N-(4-fluorophenyl)-5-methyl[1,2,4]triazolo[1,5-a]pyrimidin-7-amine; Plasmodium falciparum, Homo sapiens [Ojha 2010, Phillips 2010]
- N-(4-methoxyphenyl)-5-methyl[1,2,4]triazolo[1,5-a]pyrimidin-7-amine; Plasmodium falciparum [Ojha 2010]
- N-(anthracen-2-yl)-5-methyl[1,2,4]triazolo[1,5-a]pyrimidin-7-amine; Homo sapiens, Plasmodium falciparum [Phillips 2010]
- N-(anthracen-2-yl)-N,5-dimethyl[1,2,4]triazolo[1,5-a]pyrimidin-7-amine; Homo sapiens, Plasmodium falciparum [Phillips 2010]
- N-(biphenyl-4-yl)-5-methyl[1,2,4]triazolo[1,5-a]pyrimidin-7-amine; Plasmodium falciparum [Ojha 2010]
- N-[3,5-difluoro-4-(trifluoromethyl)phenyl]-5-methyl[1,2,4]triazolo[1,5-a]pyrimidin-7-amine (i.e. DSM190, 0.5 mM, 36% of initial activity); Phytophthora infestans [Garavito 2019]
- N-[3,5-difluoro-4-(trifluoromethyl)phenyl]-5-methyl[1,2,4]triazolo[1,5-a]pyrimidin-7-amine (i.e. DSM190, 0.5 mM, 38% of initial activity); Solanum tuberosum [Garavito 2019]
- N-[3-fluoro-4-(trifluoromethyl)phenyl]-5-methyl[1,2,4]triazolo[1,5-a]pyrimidin-7-amine; Plasmodium falciparum, Homo sapiens [Ojha 2010, Phillips 2010]
- N-[4-(difluoromethoxy)phenyl]-5-methyl[1,2,4]triazolo[1,5-a]pyrimidin-7-amine; Plasmodium falciparum [Ojha 2010]
- N-[4-bromo-3-(trifluoromethyl)phenyl]-5-methyl[1,2,4]triazolo[1,5-a]pyrimidin-7-amine; Plasmodium falciparum [Ojha 2010]
- N-[4-chloro-3-(trifluoromethyl)phenyl]-5-methyl[1,2,4]triazolo[1,5-a]pyrimidin-7-amine; Plasmodium falciparum [Ojha 2010]
- N-anthracen-2-yl-5-methyl[1,2,4]triazolo[1,5-a]pyrimidin-7-amine (i.e. DSM2); Plasmodium falciparum [Deng 2009]
- N-cyclopropyl-5-(2,3-dihydro-4H-1,4-benzothiazin-4-yl)thiophene-2-carboxamide; Plasmodium berghei, Plasmodium falciparum, Plasmodium vivax [Patel 2008]
- N-cyclopropyl-5-[4-(difluoromethoxy)-2-methyl-1H-benzimidazol-1-yl]thiophene-2-carboxamide; Plasmodium falciparum [Stocks 2014]
- N-propyl-5-(1H-pyrazol-1-yl)thiophene-2-carboxamide; Homo sapiens, Plasmodium falciparum [Phillips 2010]
- NSC 277965 (0.5 mM, 60% of initial activity); Phytophthora infestans [Garavito 2019]
- NSC 61890 (0.5 mM, 36% of initial activity); Solanum tuberosum [Garavito 2019]
- NSC 61890 (0.5 mM, 93% of initial activity); Phytophthora infestans [Garavito 2019]
- NSC 71097 (0.5 mM, 70% of initial activity); Solanum tuberosum [Garavito 2019]
- Orotate; Bos taurus, Cavia porcellus, Mus musculus, Rattus norvegicus, Sus scrofa, Enterococcus faecalis, Neurospora crassa, Escherichia coli [Loeffler 1996, Marcinkeviciene 2000, Miller 1978, Hines 1989, Karibian 1978]
- Orotate (also inhibitors: 5-substituted orotates; competitive to dihydroorotate; strong competitive inhibitor); Plasmodium falciparum [Krungkrai 1995]
- Orotate (competitive to dihydroorotate); Escherichia coli, Bos taurus [Bjoernberg 1999, Hines 1986]
- redoxal (0.5 mM exhibit an inhibitory effect of more than 50% on full-length DHODH and N-terminally truncated DHODH compared with the noninhibited reaction); Candida albicans [Zameitat 2006]
- redoxal (0.5 mM, 31% of initial activity); Phytophthora infestans [Garavito 2019]
- redoxal (0.5 mM, 39% of initial activity); Solanum tuberosum [Garavito 2019]
- redoxal (50% inhibition at 0.000013 mM, N-terminally truncated protein); Homo sapiens [Baldwin 2002]
- redoxal (50% inhibition at 0.029 mM, wild-type, 0.057 mM, DELTA2-21 mutant, 0.040 mM, DELTA22-37 mutant, 0.056 mM, DELTA2-37 mutant); Drosophila melanogaster [Loffler 2002]
- redoxal (50% inhibition at 0.071 mM, N-terminally truncated protein); Plasmodium falciparum [Baldwin 2002]
- redoxal (50% inhibition at 45-88 nM); Homo sapiens, Mus musculus, Rattus norvegicus [Ullrich 2001]
- rhodamine 123 (mitochondrial inhibitor); Plasmodium falciparum [Krungkrai 1995]
- teriflunomide; Homo sapiens, Schistosoma mansoni [Zhu 2015, Nonato 2019, Petrovic 2020]
- teriflunomide (160fold selectivity for human over Schistosoma mansoni enzyme); Homo sapiens, Schistosoma mansoni [Calil 2019]
- teriflunomide (a redox-silent coenzyme Q antagonist of DHODH); Homo sapiens [Hail 2010]
- Thenoyltrifluoroacetone; Rattus norvegicus, Bos taurus [Forman 1978, Hines 1986]
- toltrazuril (1 mM, 0% of initial activity); Solanum tuberosum [Garavito 2019]
- toltrazuril (1 mM, 67% of initial activity); Phytophthora infestans [Garavito 2019]
- toltrazuril (50% inhibition at 0.1 mM); Bos taurus, Cavia porcellus, Homo sapiens, Mus musculus, Rattus norvegicus, Sus scrofa [Loeffler 1996]
- trifluoromethyl 6-(6-imino-3,4-dihydro-2H,6H-pyrimido[1,2-c][1,3]benzothiazin-9-yl)-1H-indole-3-carboxylate (IC50 value for human enzyme above 0.0045 mM); Plasmodium falciparum [Hartuti 2021]

References:
[Bjoernberg 1999] Bjoernberg, O.; Gruener, A.C.; Roepstorff, P.; Jensen, K.F. The activity of Escherichia coli dihydroorotate dehydrogenase is dependent on a conserved loop identified by sequence homology, mutagenesis, and limited proteolysis (1999), Biochemistry, 38, 2899-2908.
[Liu 2000] Liu, S.; Neidhardt, E.A.; Grossman, T.H.; Ocain, T.; Clardy, J. Structures of human dihydroorotate dehydrogenase in complex with antiproliferative agents (2000), Structure, 8, 25-33.
[Davis 1997] Davis, J.P.; Copeland, R.A. Histidine to alanine mutants of human dihydroorotate dehydrogenase. Identification of a brequinar-resistant mutant enzyme (1997), Biochem. Pharmacol., 54, 459-465.
[Copeland 1995] Copeland, R.A.; Davis, J.P.; Dowling, R.L.; Lombardo, D.; Murphy, K.B.; Patterson, T.A. Recombinant human dihydroorotate dehydrogenase: expression, purification, and characterization of a catalytically functional truncated enzyme (1995), Arch. Biochem. Biophys., 323, 79-86.
[Bruneau 1998] Bruneau, J.M.; Yea, C.M.; Spinella-Jaegle, S.; Fudali, C.; Woodward, K.; Robson, P.A.; Sautes, C.; Westwood, R.; Kuo, E.A.; Williamson, R.A.; Ruuth, E. Purification of human dihydro-orotate dehydrogenase and its inhibition by A77 1726, the active metabolite of leflunomide (1998), Biochem. J., 336, 299-303.
[Ullrich 2001] Ullrich, A.; Knecht, W.; Fries, M.; Loffler, M. Recombinant expression of N-terminal truncated mutants of the membrane bound mouse, rat and human flavoenzyme dihydroorotate dehydrogenase. A versatile tool to rate inhibitor effects? (2001), Eur. J. Biochem., 268, 1861-1868.
[Loeffler 1996] Loeffler, M.; Becker, C.; Wegerle, E.; Schuster, G. Catalytic enzyme histochemistry and biochemical analysis of dihydroorotate dehydrogenase/oxidase and succinate dehydrogenase in mammalian tissues, cells and mitochondria (1996), Histochem. Cell Biol., 105, 119-128.
[Bader 1998] Bader, B.; Knecht, W.; Fries, M.; Loffler, M. Expression, purification, and characterization of histidine-tagged rat and human flavoenzyme dihydroorotate dehydrogenase (1998), Protein Expr. Purif., 13, 414-422.
[Krungkrai 1995] Krungkrai, J. Purification, characterization and localization of mitochondrial dihydroorotate dehydrogenase in Plasmodium falciparum, human malaria parasite (1995), Biochim. Biophys. Acta, 1243, 351-360.
[Marcinkeviciene 2000] Marcinkeviciene, J.; Jiang, W.; Locke, G.; Kopcho, L.M.; Rogers, M.J.; Copeland, R.A. A second dihydroorotate dehydrogenase (Type A) of the human pathogen Enterococcus faecalis: expression, purification, and steady-state kinetic mechanism (2000), Arch. Biochem. Biophys., 377, 178-186.
[Forman 1978] Forman, H.J.; Kennedy, J. Mammalian dihydroorotate dehydrogenase: physical and catalytic properties of the primary enzyme (1978), Arch. Biochem. Biophys., 191, 23-31.
[Miller 1978] Miller, R.W. Dihydroorotate dehydrogenase (Neurospora) (1978), Methods Enzymol., 51, 63-69.
[Hines 1986] Hines, V.; Keys, L.D.; Johnston, M. Purification and properties of the bovine liver mitochondrial dihydroorotate dehydrogenase [published erratum appears in J Biol Chem 1987 Nov 5;262(31):15322] (1986), J. Biol. Chem., 261, 11386-11392.
[Hines 1989] Hines, V.; Johnston, M. Analysis of the kinetic mechanism of the bovine liver mitochondrial dihydroorotate dehydrogenase (1989), Biochemistry, 28, 1222-1226.
[Karibian 1978] Karibian, D. Dihydroorotate dehydrogenase (Escherichia coli) (1978), Methods Enzymol., 51, 58-63.
[Knecht 2000] Knecht, W.; Henseling, J.; Loffler, M. Kinetics of inhibition of human and rat dihydroorotate dehydrogenase by atovaquone, lawsone derivatives, brequinar sodium and polyporic acid (2000), Chem. Biol. Interact., 124, 61-76.
[McLean 2001] McLean, J.E.; Neidhardt, E.A.; Grossman, T.H.; Hedstrom, L. Multiple inhibitor analysis of the brequinar and leflunomide binding sites on human dihydroorotate dehydrogenase (2001), Biochemistry, 40, 2194-2200.
[Loffler 2002] Loffler, M.; Knecht, W.; Rawls, J.; Ullrich, A.; Dietz, C. Drosophila melanogaster dihydroorotate dehydrogenase: the N-terminus is important for biological function in vivo but not for catalytic properties in vitro (2002), Insect Biochem. Mol. Biol., 32, 1159-1169.
[Baldwin 2002] Baldwin, J.; Farajallah, A.M.; Malmquist, N.A.; Rathod, P.K.; Phillips, M.A. Malarial dihydroorotate dehydrogenase. Substrate and inhibitor specificity (2002), J. Biol. Chem., 277, 41827-41834.
[Baldwin 2005] Baldwin, J.; Michnoff, C.H.; Malmquist, N.A.; White, J.; Roth, M.G.; Rathod, P.K.; Phillips, M.A. High-throughput screening for potent and selective inhibitors of Plasmodium falciparum dihydroorotate dehydrogenase (2005), J. Biol. Chem., 280, 21847-21853.
[Hansen 2004] Hansen, M.; Le Nours, J.; Johansson, E.; Antal, T.; Ullrich, A.; Loffler, M.; Larsen, S. Inhibitor binding in a class 2 dihydroorotate dehydrogenase causes variations in the membrane-associated N-terminal domain (2004), Protein Sci., 13, 1031-1042.
[Zameitat 2006] Zameitat, E.; Gojkovic, Z.; Knecht, W.; Piskur, J.; Loeffler, M. Biochemical characterization of recombinant dihydroorotate dehydrogenase from the opportunistic pathogenic yeast Candida albicans (2006), FEBS J., 273, 3183-3191.
[Heikkilä 2007] Heikkilä, T.; Ramsey, C.; Davies, M.; Galtier, C.; Stead, A.M.W.; Johnson, A.P.; Fishwick, C.W.G.; Boa, A.N.; McConkey, G.A. Design and synthesis of potent inhibitors of the malaria parasite dihydroorotate dehydrogenase (2007), J. Med. Chem., 50, 186-191.
[Zameitat 2007] Zameitat, E.; Freymark, G.; Dietz, C.D.; Loeffler, M.; Boelker, M. Functional expression of human dihydroorotate dehydrogenase (DHODH) in pyr4 mutants of Ustilago maydis allows target validation of DHODH inhibitors in vivo (2007), Appl. Environ. Microbiol., 73, 3371-3379.
[Malmquist 2008] Malmquist, N.A.; Gujjar, R.; Rathod, P.K.; Phillips, M.A. Analysis of flavin oxidation and electron-transfer inhibition in Plasmodium falciparum dihydroorotate dehydrogenase (2008), Biochemistry, 47, 2466-2475.
[Patel 2008] Patel, V.; Booker, M.; Kramer, M.; Ross, L.; Celatka, C.; Kennedy, L.; Dvorin, J.; Duraisingh, M.; Sliz, P.; Wirth, D.; Clardy, J. Identification and characterization of small molecule inhibitors of Plasmodium falciparum dihydroorotate dehydrogenase (2008), J. Biol. Chem., 283, 35078-35085.
[Deng 2009] Deng, X.; Gujjar, R.; El Mazouni, F.; Kaminsky, W.; Malmquist, N.A.; Goldsmith, E.J.; Rathod, P.K.; Phillips, M.A. Structural plasticity of malaria dihydroorotate dehydrogenase allows selective binding of diverse chemical scaffolds (2009), J. Biol. Chem., 284, 26999-27009.
[Ojha 2010] Ojha, P.K.; Roy, K. Chemometric modeling, docking and in silico design of triazolopyrimidine-based dihydroorotate dehydrogenase inhibitors as antimalarials (2010), Eur. J. Med. Chem., 45, 4645-4656.
[Hail 2010] Hail, N.; Chen, P.; Kepa, J.J.; Bushman, L.R.; Shearn, C. Dihydroorotate dehydrogenase is required for N-(4-hydroxyphenyl)retinamide-induced reactive oxygen species production and apoptosis (2010), Free Radic. Biol. Med., 49, 109-116.
[Phillips 2010] Phillips, M.A.; Rathod, P.K. Plasmodium dihydroorotate dehydrogenase: a promising target for novel anti-malarial chemotherapy (2010), Infect. Disord. Drug Targets, 10, 226-239.
[Booker 2010] Booker, M.L.; Bastos, C.M.; Kramer, M.L.; Barker, R.H.; Skerlj, R.; Sidhu, A.B.; Deng, X.; Celatka, C.; Cortese, J.F.; Guerrero Bravo, J.E.; Crespo Llado, K.N.; Serrano, A.E.; Angulo-Barturen, I.; Jimenez-Diaz, M.B.; Viera, S.; Garuti, H.; Wittlin, S.; Papastogiannidis, P.; Lin, J.W.; Janse, C.J.; Khan, S.M. Novel inhibitors of Plasmodium falciparum dihydroorotate dehydrogenase with anti-malarial activity in the mouse model (2010), J. Biol. Chem., 285, 33054-33064.
[Gujjar 2009] Gujjar, R.; Marwaha, A.; El Mazouni, F.; White, J.; White, K.L.; Creason, S.; Shackleford, D.M.; Baldwin, J.; Charman, W.N.; Buckner, F.S.; Charman, S.; Rathod, P.K.; Phillips, M.A. Identification of a metabolically stable triazolopyrimidine-based dihydroorotate dehydrogenase inhibitor with antimalarial activity in mice (2009), J. Med. Chem., 52, 1864-1872.
[Hortua Triana 2012] Hortua Triana, M.A.; Huynh, M.H.; Garavito, M.F.; Fox, B.A.; Bzik, D.J.; Carruthers, V.B.; Loeffler, M.; Zimmermann, B.H. Biochemical and molecular characterization of the pyrimidine biosynthetic enzyme dihydroorotate dehydrogenase from Toxoplasma gondii (2012), Mol. Biochem. Parasitol., 184, 71-81.
[Hegewald 2013] Hegewald, J.; Gross, U.; Bohne, W. Identification of dihydroorotate dehydrogenase as a relevant drug target for 1-hydroxyquinolones in Toxoplasma gondii (2013), Mol. Biochem. Parasitol., 190, 6-15.
[Hey-Mogensen 2014] Hey-Mogensen, M.; Goncalves, R.L.; Orr, A.L.; Brand, M.D. Production of superoxide/H2O2 by dihydroorotate dehydrogenase in rat skeletal muscle mitochondria (2014), Free Radic. Biol. Med., 72, 149-155.
[Zhu 2015] Zhu, J.; Han, L.; Diao, Y.; Ren, X.; Xu, M.; Xu, L.; Li, S.; Li, Q.; Dong, D.; Huang, J.; Liu, X.; Zhao, Z.; Wang, R.; Zhu, L.; Xu, Y.; Qian, X.; Li, H. Design, synthesis, X-ray crystallographic analysis, and biological evaluation of thiazole derivatives as potent and selective inhibitors of human dihydroorotate dehydrogenase (2015), J. Med. Chem., 58, 1123-1139.
[Stocks 2014] Stocks, P.A.; Barton, V.; Antoine, T.; Biagini, G.A.; Ward, S.A.; ONeill, P.M. Novel inhibitors of the Plasmodium falciparum electron transport chain (2014), Parasitology, 141, 50-65.
[Nonato 2019] Nonato, M.C.; de Padua, R.A.P.; David, J.S.; Reis, R.A.G.; Tomaleri, G.P.; DMuniz Pereira, H.; Calil, F.A. Structural basis for the design of selective inhibitors for Schistosoma mansoni dihydroorotate dehydrogenase (2019), Biochimie, 158, 180-190 .
[Petrovic 2020] Petrovic, M.; Roschger, C.; Chaudary, S.; Zierer, A.; Mladenovic, M.; Jakovljevic, K.; Markovic, V.; Botta, B.; Joksovic, M. Potent human dihydroorotate dehydrogenase inhibitory activity of new quinoline-4-carboxylic acids derived from phenolic aldehydes synthesis, cytotoxicity, lipophilicity and molecular docking studies (2020), Bioorg. Chem., 105, 104373 .
[Calil 2019] Calil, F.A.; David, J.S.; Chiappetta, E.R.C.; Fumagalli, F.; Mello, R.B.; Leite, F.H.A.; Castilho, M.S.; Emery, F.S.; Nonato, M.C. Ligand-based design, synthesis and biochemical evaluation of potent and selective inhibitors of Schistosoma mansoni dihydroorotate dehydrogenase (2019), Eur. J. Med. Chem., 167, 357-366 .
[Garavito 2019] Garavito, M.F.; Narvaez-Ortiz, H.Y.; Pulido, D.C.; Loeffler, M.; Judelson, H.S.; Restrepo, S.; Zimmermann, B.H. Phytophthora infestans dihydroorotate dehydrogenase is a potential target for chemical control - a comparison with the enzyme from Solanum tuberosum (2019), Front. Microbiol., 10, 1479 .
[Hartuti 2021] Hartuti, E.D.; Sakura, T.; Tagod, M.S.O.; Yoshida, E.; Wang, X.; Mochizuki, K.; Acharjee, R.; Matsuo, Y.; Tokumasu, F.; Mori, M.; Waluyo, D.; Shiomi, K.; Nozaki, T.; Hamano, S.; Shiba, T.; Kita, K.; Inaoka, D.K. Identification of 3,4-dihydro-2H,6H-pyrimido[1,2-c][1,3]benzothiazin-6-imine derivatives as novel selective inhibitors of Plasmodium falciparum dihydroorotate dehydrogenase (2021), Int. J. Mol. Sci., 22, 7236 .
[Madak 2018] Madak, J.; Cuthbertson, C.; Miyata, Y.; Tamura, S.; Petrunak, E.; Stuckey, J.; Han, Y.; He, M.; Sun, D.; Showalter, H.; Neamati, N. Design, synthesis, and biological evaluation of 4-quinoline carboxylic acids as inhibitors of dihydroorotate dehydrogenase (2018), J. Med. Chem., 61, 5162-5186 .